Reaction: Reduced thioredoxin + N-Acetyl-L-methionine-(R)-sulfoxide <-> H2O + Oxidized thioredoxin + N-Acetyl-L-methionine (SABIO-RK)

Arabidopsis thaliana: peptide-methionine (R)-S-oxide reductase (EC 1.8.4.12), MSRB2 (Q9C5C8). Source: The Arabidopsis plastidic methionine sulfoxide reductase B proteins. Sequence and activity characteristics, comparison of the expression with plastidic methionine sulfoxide reductase A, and induction by photooxidative stress (PMID 15923321).
  Reduced thioredoxin + N-Acetyl-L-methionine-(R)-sulfoxide => N-Acetyl-L-methionine + H2O + Oxidized thioredoxin; rate law Michaelis-Menten; recombinant; pH 8, 30 °C; kcat 2.94 ± 0.12 s^-1, Km(N-Acetyl-L-methionine-(R)-sulfoxide) 0.00216 ± 0.00028 M, kcat/Km(N-Acetyl-L-methionine-(R)-sulfoxide) 1361 ± 55 M^-1 s^-1, concentration(unknown compound) 0.00056 M, concentration(Reduced thioredoxin) 4.25e-05 M